N(7)-methylguanine-tRNA biosynthesis in Bacillus cereus (strain AH820)

Class: tRNA modification

Member: tRNA (guanine-N(7)-)-methyltransferase, gene trmB (BCAH820_4816), UniProt B7JS74, EC 2.1.1.33
  guanosine(46) in tRNA + S-adenosyl-L-methionine = N(7)-methylguanosine(46) in tRNA + S-adenosyl-L-homocysteine [RHEA:42708]
  Function: Catalyzes the formation of N(7)-methylguanine at position 46 (m7G46) in tRNA.
  Evidence for the pathway: by sequence model
